E2F2: pathway-derived functional interactions
Reactome functional interaction network. Organism: Homo sapiens.

E2F2 acts on [activation, expression control, inhibition] E2F4.
E2F2 acts on [activation, same complex, shared input] HDAC1, RBBP4.
E2F2 acts on [activation] MEF2C, PRMT5.
E2F2 acts on and is inhibited (-) by [activation, inhibition, same complex, shared input] RB1.
E2F2 acts on and is inhibited (-) by [activation, inhibition] CEBPA, E2F7, RBL1, RBL2, SMARCA2, TRIM28.
E2F2 inhibits (-) [inhibition, same complex, shared input] SPI1.
E2F2 inhibits (-) [inhibition] TBP.
E2F2 is acted on by [activation, same complex, same reaction, shared input] TFDP1.
E2F2 is acted on by [activation, same reaction, shared input] E2F1.
E2F2 is acted on by [activation] CCNA2.
E2F2 is acted on by [expression control] CEBPB.
E2F2 is functionally linked, without direction, to [activation, inhibition, same complex, shared input] TFDP2.
E2F2 is functionally linked, without direction, to [activation, inhibition] CCND1, CCND2, CCND3, CCNE1, CDK2, CDK4, CDK6.
E2F2 is functionally linked, without direction, to [same complex, same reaction, shared input] SP1.
E2F2 is functionally linked, without direction, to [same complex, shared input] AATF, DNMT1, ELF1, HDAC3, SUV39H1.
E2F2 is functionally linked, without direction, to [same complex] RYBP, YY1.
E2F2 is functionally linked, without direction, to [same reaction, shared input] E2F3.
E2F2 is functionally linked, without direction, to [same reaction] MYBL2, MYOD1, TP53.
E2F2 is functionally linked, without direction, to [shared input] GSC.
E2F2 is inhibited by (-) [inhibition] CCNE2, CDKN1A, CDKN1B, CDKN2A.